# TPP regulon

Organism: Pelodictyon phaeoclathratiforme BU-1
Source: RegPrecise 3
Regulator type: RNA regulatory element
Size: 1 genes in 1 operons
Method: comparative genomics reconstruction; positions are relative to the first gene's start codon

Regulated operons:
Operon thiC
  Element: TCACATCTTGGGGGT... at -189 (score 52.2)
  thiC (Ppha_1778): Thiamin biosynthesis protein ThiC

Biological process: Thiamine biosynthesis
Effector: Thiamine pyrophosphate
Regulator family: RF00059
Regulog: TPP - Chlorobiales
